Panax notoginseng extract
Homo sapiens, Comparative Toxicogenomics Database, MeSH C519374

Interactions in context:
- Panax notoginseng extract inhibits the reaction [Glucose affects the localization of CTNNB1 protein] (PMID 35385194)
- Panax notoginseng extract inhibits the reaction [[Glucose co-treated with ICG 001] results in decreased expression of CTNNB1 protein] (PMID 35385194)
- Panax notoginseng extract inhibits the reaction [Glucose results in decreased expression of CTNNB1 protein] (PMID 35385194)
- Panax notoginseng extract inhibits the reaction [[ICG 001 co-treated with Glucose] affects the localization of CTNNB1 protein] (PMID 35385194)
- Panax notoginseng extract inhibits the reaction [[Glucose co-treated with ICG 001] results in decreased expression of FLT1 protein] (PMID 35385194)
- Panax notoginseng extract inhibits the reaction [Glucose results in decreased expression of FLT1 protein] (PMID 35385194)
- Panax notoginseng extract results in increased expression of and affects the localization of FOS protein (PMID 14989762)
- Panax notoginseng extract inhibits the reaction [[Glucose co-treated with ICG 001] results in decreased phosphorylation of GSK3B protein] (PMID 35385194)
- Panax notoginseng extract inhibits the reaction [Glucose results in decreased phosphorylation of GSK3B protein] (PMID 35385194)
- Panax notoginseng extract inhibits the reaction [Glucose results in increased expression of GSK3B protein] (PMID 35385194)
- Panax notoginseng extract results in increased expression of and affects the localization of JUN protein (PMID 14989762)
- Panax notoginseng extract inhibits the reaction [Glucose results in increased activity of LDHA protein] (PMID 35385194)
- Panax notoginseng extract results in increased expression of and affects the localization of NFE2 protein (PMID 14989762)

Effects on cell and tissue processes:
- Panax notoginseng extract inhibits the reaction [[Glucose co-treated with ICG 001] results in increased negative regulation of angiogenesis], in Human Umbilical Vein Endothelial Cells (PMID 35385194)
- Panax notoginseng extract inhibits the reaction [Glucose results in increased negative regulation of angiogenesis], in Human Umbilical Vein Endothelial Cells (PMID 35385194)
- Panax notoginseng extract results in increased negative regulation of mitotic cell cycle, in Colon, Epithelial Cells, Cell Line, Tumor (PMID 22316295)
- Panax notoginseng extract results in increased negative regulation of mitotic cell cycle, in Colon, Cell Line, Tumor (PMID 19048608)
- Panax notoginseng extract inhibits the reaction [[Glucose co-treated with ICG 001] results in increased positive regulation of apoptotic process], in Human Umbilical Vein Endothelial Cells (PMID 35385194)
- Panax notoginseng extract inhibits the reaction [Glucose results in increased positive regulation of apoptotic process], in Human Umbilical Vein Endothelial Cells (PMID 35385194)
- Panax notoginseng extract results in increased positive regulation of apoptotic process, in Colon, Epithelial Cells, Cell Line, Tumor (PMID 22316295)
- Panax notoginseng extract results in increased positive regulation of apoptotic process, in Colon, Cell Line, Tumor (PMID 17912442, 19048608)
- Panax notoginseng extract promotes the reaction [Fluorouracil results in decreased positive regulation of cell population proliferation], in Colon, Cell Line, Tumor (PMID 17912442)
- Panax notoginseng extract promotes the reaction [Irinotecan results in decreased positive regulation of cell population proliferation], in Colon, Cell Line, Tumor (PMID 17912442)
- Panax notoginseng extract results in decreased positive regulation of cell population proliferation, in Colon, Epithelial Cells, Cell Line, Tumor (PMID 22316295)
- Panax notoginseng extract results in decreased positive regulation of cell population proliferation, in Colon, Cell Line, Tumor (PMID 17912442, 19048608)
- Panax notoginseng extract results in decreased positive regulation of DNA biosynthetic process, in Colon, Cell Line, Tumor (PMID 17912442, 19048608)
